MNXR197296: reaction in the MetaNetX namespace

Reaction: hexadecanoate (MNXM108) + sphing-4-enine (MNXM1364421) = N-hexadecanoylsphing-4-enine (MNXM1371309) + H2O (WATER)
Mass and charge balanced.

The same reaction in each source database:
- Rhea 38891: N-hexadecanoylsphing-4-enine + H2O = sphing-4-enine + hexadecanoate
